Organism: Homo sapiens

Receptors in cell-cell communication lists:
1. DRD1 (Dopamine receptor D1): listed by OmniPath ligrecextra, Pavlicev 2017
2. DRD2 (Dopamine receptor D2): listed by OmniPath ligrecextra, Pavlicev 2017
3. DRD3 (Dopamine receptor D3): listed by OmniPath ligrecextra, Pavlicev 2017
4. DRD4 (Dopamine receptor D4): listed by OmniPath ligrecextra, Pavlicev 2017
5. DRD5 (Dopamine receptor D5): listed by OmniPath ligrecextra, Pavlicev 2017
6. HTR1A (5-hydroxytryptamine receptor 1A): listed by OmniPath ligrecextra, Pavlicev 2017
7. HTR1B (5-hydroxytryptamine receptor 1B): listed by OmniPath ligrecextra, Pavlicev 2017
8. HTR1D (5-hydroxytryptamine receptor 1D): listed by OmniPath ligrecextra, Pavlicev 2017
9. HTR1E (5-hydroxytryptamine receptor 1E): listed by OmniPath ligrecextra, Pavlicev 2017
10. HTR1F (5-hydroxytryptamine receptor 1F): listed by OmniPath ligrecextra, Pavlicev 2017
11. HTR2A (5-hydroxytryptamine receptor 2A): listed by OmniPath ligrecextra, Pavlicev 2017
12. HTR2B (5-hydroxytryptamine receptor 2B): listed by OmniPath ligrecextra, Pavlicev 2017
13. HTR2C (5-hydroxytryptamine receptor 2C): listed by OmniPath ligrecextra, Pavlicev 2017
14. HTR4 (5-hydroxytryptamine receptor 4): listed by OmniPath ligrecextra, Pavlicev 2017
15. HTR5A (5-hydroxytryptamine receptor 5A): listed by OmniPath ligrecextra, Pavlicev 2017
16. HTR6 (5-hydroxytryptamine receptor 6): listed by OmniPath ligrecextra, Pavlicev 2017
17. HTR7 (5-hydroxytryptamine receptor 7): listed by OmniPath ligrecextra, Pavlicev 2017
18. HTR3A (5-hydroxytryptamine receptor 3A): listed by OmniPath ligrecextra
19. HTR3B (5-hydroxytryptamine receptor 3B): listed by OmniPath ligrecextra
20. HTR3C (5-hydroxytryptamine receptor 3C): listed by OmniPath ligrecextra
21. HTR3D (5-hydroxytryptamine receptor 3D): listed by OmniPath ligrecextra
22. HTR3E (5-hydroxytryptamine receptor 3E): listed by OmniPath ligrecextra
23. HTR5BP: listed by Pavlicev 2017
24. TAAR1 (Trace amine-associated receptor 1): listed by Pavlicev 2017

Ligand: DDC
Protein name: Aromatic-L-amino-acid decarboxylase